Reaction class: C1b-C1c:*-C6a:C1a+C1y-C1a+C5a; C1y-C5a:C1y+*-*+S2a:C1b+O7x-C1c+O5a; O7x-O5a:C7x-*:C1y-C5a
KEGG reaction class RC02910 (atom-type changes at the reaction centre, the different atoms and the matched atoms)

Substrate-product pairs:
(S)-Methylmalonyl-CoA / 10-Deoxymethynolide
(S)-Methylmalonyl-CoA / Narbonolide
Methylmalonyl-CoA / Tylactone

Reactions:
5 Methylmalonyl-CoA + 2 Malonyl-CoA + (2S)-Ethylmalonyl-CoA + 7 NADPH + 7 H+ <=> 8 CoA + Tylactone + 8 CO2 + 3 H2O + 7 NADP+ (R06448)
5 (S)-Methylmalonyl-CoA + Malonyl-CoA + 5 NADPH + 5 H+ <=> 10-Deoxymethynolide + 6 CoA + 6 CO2 + 5 NADP+ + 2 H2O (R06458)
6 (S)-Methylmalonyl-CoA + Malonyl-CoA + 5 NADPH + 5 H+ <=> Narbonolide + 7 CoA + 7 CO2 + 5 NADP+ + 2 H2O (R06459)

Pathways:
Biosynthesis of 12-, 14- and 16-membered macrolides (rn00522)
Metabolic pathways (rn01100)
Biosynthesis of secondary metabolites (rn01110)

Orthologs:
tylactone synthase 1 (K15988)
narbonolide/10-deoxymethynolide synthase [EC:2.3.1.240 2.3.1.239] (K16000)
narbonolide/10-deoxymethynolide synthase [EC:2.3.1.240 2.3.1.239] (K16001)
narbonolide/10-deoxymethynolide synthase [EC:2.3.1.240 2.3.1.239] (K16002)
narbonolide synthase [EC:2.3.1.240] (K16003)
tylactone synthase 2 (K24555)
tylactone synthase 3 (K24556)
tylactone synthase 4 (K24557)
tylactone synthase 5 (K24558)
